Receptor interacting protein kinase (RIPK) family
Class: enzyme

Members:
ankyrin repeat and kinase domain containing 1: ANKK1 (ankyrin repeat and kinase domain containing 1)
receptor interacting serine/threonine kinase 1: RIPK1 (receptor interacting serine/threonine kinase 1)
receptor interacting serine/threonine kinase 2: RIPK2 (receptor interacting serine/threonine kinase 2)
receptor interacting serine/threonine kinase 3: RIPK3 (receptor interacting serine/threonine kinase 3)
receptor interacting serine/threonine kinase 4: RIPK4 (receptor interacting serine/threonine kinase 4)